Organism: Agrobacterium tumefaciens str. C58 (Cereon)
Source: RegPrecise 3
Regulator type: Transcription factor
Regulation mode: repressor (activator)
Size: 51 genes in 16 operons
Method: comparative genomics reconstruction; positions are relative to the first gene's start codon

Regulated operons:
Operon fnrN
  Sites: TATTTGCCTTTTATCAAGAA at -208 (score 4); ACTTTGACTTCAATCAAATT at -144 (score 4.9)
  fnrN (Atu1602): Nitrogen fixation and oxygen response transcriptional regulator FnrN, Crp family
Operon ccoG-ccoH-ccoI-ccoS
  Site: CACTTGATGTAAGTCAAGGA at -72 (score 5.2)
  ccoG (Atu1530): Type cbb3 cytochrome oxidase biogenesis protein CcoG, involved in Cu oxidation
  ccoH (Atu1529): Type cbb3 cytochrome oxidase biogenesis protein CcoH
  ccoI (Atu1528): Type cbb3 cytochrome oxidase biogenesis protein CcoI; Copper-translocating P-type ATPase (EC 3.6.3.4)
  ccoS (Atu1527): Type cbb3 cytochrome oxidase biogenesis protein CcoS, involved in heme b insertion
Operon ccoN-ccoO-ccoQ-ccoP
  Site: TTCTTGATCTGGATCAAGGT at -131 (score 5.5)
  ccoN (Atu1537): Cytochrome c oxidase subunit CcoN (EC 1.9.3.1)
  ccoO (Atu1536): Cytochrome c oxidase subunit CcoO (EC 1.9.3.1)
  ccoQ (Atu1535): Cytochrome c oxidase subunit CcoQ (EC 1.9.3.1)
  ccoP (Atu1534): Cytochrome c oxidase subunit CcoP (EC 1.9.3.1)
Operon ccmI-ccmE-ccmF-ccmH
  Site: AGTTTGACGTAAATCAAGGT at -148 (score 5.2)
  ccmI (Atu0973): Cytochrome c heme lyase subunit CcmI
  ccmE (Atu0974): Cytochrome c-type biogenesis protein CcmE, heme chaperone
  ccmF (Atu0975): Cytochrome c heme lyase subunit CcmF
  ccmH (Atu0976): Cytochrome c heme lyase subunit CcmH
Operon ompW
  Site: CATTTGATCCATCTCAATCG at -140 (score 4.9)
  ompW (Atu3191): Outer membrane protein W precursor
Operon hemA
  Site: TTTTTGATGTGAATCAATTT at -166 (score 5)
  hemA (Atu2613): 5-aminolevulinate synthase (EC 2.3.1.37)
Operon ctaB-ctaX-ctaG-ctaE
  Site: GCCTTTATGAAAAGCAAGCG at -209 (score 3.8)
  ctaB (Atu0769): Heme O synthase, protoheme IX farnesyltransferase (EC 2.5.1.-) COX10-CtaB
  ctaX (Atu8013): Hypothetical protein in cta gene cluster
  ctaG (Atu0770): Cytochrome oxidase biogenesis protein Cox11-CtaG, copper delivery to Cox1
  ctaE (Atu0771): Cytochrome c oxidase polypeptide III (EC 1.9.3.1)
Operon ctaC-ctaD
  Sites: GGATTGATCAATGGCAAAAT at -178 (score 4.2); TGATTGATCTAGATCAGACG at -71 (score 5.1)
  ctaC (Atu0767): Cytochrome c oxidase polypeptide II (EC 1.9.3.1)
  ctaD (Atu0768): Cytochrome c oxidase polypeptide I (EC 1.9.3.1)
Operon cydR-cydD-cydC-cydA-cydB-cydX
  Site: ATTTTGACGCAGGTCAAAAA at -92 (score 4.7)
  cydR (Atu4088): Predicted transcriptional regulator, ArsR family
  cydD (Atu4089): ATP-binding/permease protein CydD
  cydC (Atu4090): ATP-binding/permease protein CydC
  cydA (Atu4091): Cytochrome d ubiquinol oxidase subunit I (EC 1.10.3.-)
  cydB (Atu4092): Cytochrome d ubiquinol oxidase subunit II (EC 1.10.3.-)
  cydX (Atu8036): Cytochrome d ubiquinol oxidase subunit CydX (EC 1.10.3.-)
Operon nuoA-nuoB-nuoC-PF04828-nouD-Atu1273-nuoE-nuoF-nuoG-nuoH-nuoI-nuoJ-nuoK-nuoL-nuoM-nuoN
  Site: ATATTGTTGCCAATCAATGC at -164 (score 4.1)
  nuoA (Atu1268): NADH ubiquinone oxidoreductase chain A (EC 1.6.5.3)
  nuoB (Atu1269): NADH-ubiquinone oxidoreductase chain B (EC 1.6.5.3)
  nuoC (Atu1270): NADH-ubiquinone oxidoreductase chain C (EC 1.6.5.3)
  PF04828 (Atu1271): Hypothetical protein
  nouD (Atu1272): NADH-ubiquinone oxidoreductase chain D (EC 1.6.5.3)
  Atu1273: Conserved hypothetical protein
  nuoE (Atu1274): NADH-ubiquinone oxidoreductase chain E (EC 1.6.5.3)
  nuoF (Atu1275): NADH-ubiquinone oxidoreductase chain F (EC 1.6.5.3)
  nuoG (Atu1276): NADH-ubiquinone oxidoreductase chain G (EC 1.6.5.3)
  nuoH (Atu1277): NADH-ubiquinone oxidoreductase chain H (EC 1.6.5.3)
  nuoI (Atu1278): NADH-ubiquinone oxidoreductase chain I (EC 1.6.5.3)
  nuoJ (Atu1279): NADH-ubiquinone oxidoreductase chain J (EC 1.6.5.3)
  nuoK (Atu1280): NADH-ubiquinone oxidoreductase chain K (EC 1.6.5.3)
  nuoL (Atu1281): NADH-ubiquinone oxidoreductase chain L (EC 1.6.5.3)
  nuoM (Atu1282): NADH-ubiquinone oxidoreductase chain M (EC 1.6.5.3)
  nuoN (Atu1283): NADH-ubiquinone oxidoreductase chain N (EC 1.6.5.3)
Operon adhA
  Site: GATTTGCGATGGGTCAATTC at -93 (score 4.1)
  adhA (Atu0626): Alcohol dehydrogenase (EC 1.1.1.1), zinc containing
Operon sinR
  Site: TGTTTGATCGAAATCAATTC at -174 (score 5.2)
  sinR (Atu2394): Biofilm formation transcriptional regulator SinR, Crp Family
Operon paz
  Site: CATTTGATTTTTCGCAAAGA at -93 (score 4)
  paz (Atu2283): pseudoazurin
Operon nirK-nirV
  Site: AGTTTGTTCCATCTCAAATT at -96 (score 4.3)
  nirK (Atu4382): Copper-containing nitrite reductase (EC 1.7.2.1)
  nirV (Atu4381): Nitrite reductase accessory protein NirV
Operon nnrR
  Site: TAGTTGATTCATATCATTTG at -129 (score 4.3)
  nnrR (Atu4380): Nitric oxide stress response transcriptional regulator NnrR, Crp family
Operon Atu8040-nnrU
  Site: TCTTTGCGGTCGGTCAAAGA at -68 (score 4.3)
  Atu8040: Conserved hypothetical protein
  nnrU (Atu4392): NnrU family protein, required for expression of nitric oxide and nitrite reductases (Nir and Nor)

Regulon: FnrN/FixK/AadR regulon
Biological process: Oxidative stress response; Nitrogen fixation
Effector: Oxygen
Regulator family: CRP
Regulator locus tag: Atu1602
Regulog: FnrN/FixK/AadR - Rhizobiales
